2,4-dinitrotoluene
Homo sapiens, Comparative Toxicogenomics Database, MeSH C016403

2,4-dinitrotoluene results in increased expression of mRNA:
- DDIT3, FOS, GADD45A, HSPA5 (PMID 11409192)

2,4-dinitrotoluene results in increased expression of protein:
- DDIT3, FOS, GADD45A (PMID 16705839)
